Pathway figure: Potential of Epigallocatechin Gallate (EGCG) in Targeting Autophagy for Cancer Treatment: A Narrative Review
Paper: The Potential of Epigallocatechin Gallate (EGCG) in Targeting Autophagy for Cancer Treatment: A Narrative Review. Elena Ferrari, et al. Int J Mol Sci. 2022 Jun;23(11):6075. PMC9181147, F4
Text mining of the figure suggests these Homo sapiens genes: ATG13, ATG14, RB1CC1, ATG12, ATG5, ATG16L1, ATG3, ATG7

Caption: Overview of autophagy activation pathway under stressful or nutrient limiting conditions. The ULK initiation complex induces phagophore nucleation, and translocates to the endoplasmic reticulum or closely related membranes, where it phosphorylates and activates the class III phosphatidylinositol 3-kinase (PI3K) complex, thus producing phosphatidylinositol-3-phosphate (PI3P) on the isolation membrane. PI3P recruits specific autophagy effectors that contribute to ATG12-ATG5-ATG16L1 complex formation, which promotes microtubule-associated protein 1A/1B-light chain 3 (LC3) in conjugation with phosphatidyl-ethanolamine (PE), with the participation of ATG proteins. When the isolation membrane elongates and closes to form the autophagosome, lipidated LC3 (LC3-II) is integrated in the autophagosome, thus becoming a common autophagosome marker. As the autophagosome matures, it fuses with the lysosome to produce the autophagolysosome, where the inner membrane of the autophagic vesicle and its content are degraded by lysosomal hydrolases. Reduced signaling from MAPK and PI3K/Akt pathways on autophagy initiation is represented with dashed arrows. Black arrow and red blunt arrows represent positive and negative regulation, respectively. Figure created with BioRender.com (accessed on 20 April 2022).
